Saccharomyces cerevisiae S288C: transport reactions (part 1 of 2)

Source: YeastCyc

Reactions (part 1 of 2):
- a nucleoside [out] => a nucleoside [in] (TRANS-RXN0-468; location: plasma membrane (sensu Fungi))
   enzyme: nucleoside transmembrane transporter, encoded by FUN26 (YAL022C); evidence: computational
- glycerol [out] <=> glycerol [in] (TRANS-RXN-131; location: plasma membrane (sensu Fungi))
   enzyme: glycerol channel, encoded by YFL054C
   enzyme: glycerol uptake/efflux facilitator protein FPS1, gene not recorded; evidence: experimental, PMID 10096077
- lactate [out] + H+ [out] => lactate [in] + H+ [in] (TRANS-RXN3O-458; location: cytosol, plasma membrane (sensu Fungi))
   enzyme: lactate:proton symporter, encoded by JEN1 (YKL217W)
- UDP-α-D-galactose [out] => UDP-α-D-galactose [in] (TRANS-RXN3O-457; location: cytosol, Golgi cisterna membrane)
   enzyme: UDP-galactose transporter, encoded by HUT1 (YPL244C)
- a tetrapeptide [out] + H+ [out] => a tetrapeptide [in] + H+ [in] (TRANS-RXN3O-456; location: plasma membrane (sensu Fungi), peroxisomal membrane)
   enzyme: tetrapeptide:proton symporter, encoded by OPT2 (YPR194C), OPT1 (YJL212C)
- glycerol [out] + H+ [out] => glycerol [in] + H+ [in] (TRANS-RXN3O-455; location: cytosol, plasma membrane (sensu Fungi))
   enzyme: glycerol:proton symporter, encoded by STL1 (YDR536W), GUP2 (YPL189W), GUP1 (YGL084C)
- GDP-α-D-mannose [out] + GMP [in] => GDP-α-D-mannose [in] + GMP [out] (TRANS-RXN3O-454; location: out to in, Golgi cisterna membrane)
   enzyme: GDP-α-D-mannose:GMP antiporter, encoded by VRG4 (YGL225W)
- a drug [in] + H+ [out] => a drug [out] + H+ [in] (TRANS-RXN3O-453; location: out to in, plasma membrane (sensu Fungi))
   enzyme: multidrug antiporter, encoded by FLR1 (YBR008C)
- (R)-pantothenate [out] + H+ [out] => (R)-pantothenate [in] + H+ [in] (TRANS-RXN3O-452; location: out to in, plasma membrane (sensu Fungi))
   enzyme: pantothenate:proton symporter, encoded by FEN2 (YCR028C)
- L-cystine + H+ [in] => L-cystine + H+ [out] (TRANS-RXN3O-451; location: out to in, vacuolar membrane)
   enzyme: L-cystine export, encoded by ERS1 (YCR075C)
- iron(III)-enterobactin complex [out] + H+ [out] => iron(III)-enterobactin complex [in] + H+ [in] (TRANS-RXN3O-450; location: cytosol, plasma membrane (sensu Fungi))
   enzyme: enterobactin transporter, encoded by ENB1 (YOL158C)
- Ca2+ [in] <=> Ca2+ [out] (TRANS-RXN3O-412; location: out to in, plasma membrane (sensu Fungi), rough endoplasmic reticulum membrane, vacuolar membrane)
   enzyme: vacuolar calcium channel, encoded by YVC1 (YOR087W)
   enzyme: Ca2+ channel, encoded by MID1 (YNL291C)
   enzyme: calcium-channel, encoded by CCH1 (YGR217W)
- L-aspartate [out] + H+ [out] <=> L-aspartate [in] + H+ [in] (TRANS-RXN3O-373; location: plasma membrane (sensu Fungi), vacuolar membrane, vesicle membrane)
   enzyme: L-aspartate permease, encoded by DIP5 (YPL265W); evidence: computational
   enzyme: aspartate transporter, encoded by AVT6 (YER119C); evidence: computational
   enzyme: L-aspartate:proton antiporter, encoded by AQR1 (YNL065W); evidence: computational
- H2O [in] <=> H2O [out] (TRANS-RXN3O-284; location: cytosol, extracellular space to cytosol)
   enzyme: aquaporin, encoded by AQY2 (YLL052C), AQY1 (YPR192W)
- UDP-N-acetyl-α-D-glucosamine [in] => UDP-N-acetyl-α-D-glucosamine [out] (TRANS-RXN3O-2339; location: cytosol, plasma membrane (sensu Fungi), rough endoplasmic reticulum membrane)
   enzyme: UDP-GlcNAc transporter, encoded by YEA4 (YEL004W)
- putrescine [in] => putrescine [out] (TRANS-RXN3O-2337; location: out to in, plasma membrane (sensu Fungi), Golgi cisterna membrane)
   enzyme: putrescine permease, encoded by TPO5 (YKL174C)
- NADH [in] => NADH [out] (TRANS-RXN3O-2336; location: cytosol, mitochondrial outer membrane)
   enzyme: NADH transporter, encoded by POR1 (YNL055C); evidence: experimental, PMID 9435273
- a phosphatidate [out] => a phosphatidate [in] (TRANS-RXN3O-2335; location: cytosol, mitochondrial outer membrane)
   enzyme: phosphatidate transporter, gene not recorded
- a sphingolipid [in] => a sphingolipid [out] (TRANS-RXN3O-2334; location: cytosol, vacuolar membrane)
   enzyme: sphingolipid transporter, encoded by NCR1 (YPL006W)
- L-methionine [out] => L-methionine [in] (TRANS-RXN3O-2333; location: cytosol, plasma membrane (sensu Fungi))
   enzyme: methionine transporter, encoded by MUP3 (YHL036W), MUP1 (YGR055W)
- riboflavin [out] => riboflavin [in] (TRANS-RXN3O-2332; location: plasma membrane (sensu Fungi))
   enzyme: riboflavin transporter, encoded by MCH5 (YOR306C)
- choline [out] => choline [in] (TRANS-RXN3O-191; location: plasma membrane (sensu Fungi))
   enzyme: choline transporter, encoded by HNM1 (YGL077C)
- ATP [out] + H+ [in] => ATP [in] + H+ [out] (TRANS-RXN3O-149; location: peroxisomal membrane)
   enzyme: peroxisomal adenine nucleotide transporter, encoded by ANT1 (YPR128C)
- adenosine 5'-phosphosulfate [out] => adenosine 5'-phosphosulfate [in] (TRANS-RXN3O-148; location: cytosol to mitochondrial lumen)
   enzyme: mitochondrial APS carrier protein, encoded by YPR011C
- coenzyme A [out] => coenzyme A [in] (TRANS-RXN3O-147; location: cytosol to mitochondrial lumen)
   enzyme: mitochondrial coenzyme A carrier protein, encoded by LEU5 (YHR002W)
- ATP [out] + phosphate [in] => ATP [in] + phosphate [out] (TRANS-RXN3O-146)
   enzyme: ATP-Mg/Pi exchanger, encoded by SAL1 (YNL083W)
- ATP [in] + ADP [out] => ATP [out] + ADP [in] (TRANS-RXN3O-145; location: cytosol to mitochondrial lumen)
   enzyme: ATP/ADP exchange, encoded by AAC3 (YBR085W), PET9 (YBL030C), AAC1 (YMR056C)
- 8-amino-7-oxononanoate [out] => 8-amino-7-oxononanoate [in] (TRANS-RXN3O-1; location: extracellular space to cytosol)
   enzyme: biotin transporter, encoded by BIO5 (YNR056C); evidence: experimental, PMID 10333520
- acetic acid [out] => acetic acid [in] (TRANS-RXN-455)
   enzyme: acetic acid uptake, gene not recorded; evidence: experimental, PMID 17620418
- antimonous acid [out] => antimonous acid [in] (TRANS-RXN-454)
   enzyme: glycerol uptake/efflux facilitator protein FPS1, gene not recorded; evidence: experimental, PMID 11442837
- dityrosine [out] + H+ [in] => dityrosine [in] + H+ [out] (TRANS-RXN-388)
   enzyme: dityrosine transporter, encoded by DTR1 (YBR180W)
- K+ [out] <=> K+ [in] (TRANS-RXN-185; location: plasma membrane (sensu Fungi))
   enzyme: potassium channel, encoded by TOK1 (YJL093C)
   enzyme: potassium transporter, encoded by PRM6 (YML047C), YJR054W
   enzyme: low affinity potassium transport, encoded by TRK2 (YKR050W); evidence: experimental, PMID 2072919
   enzyme: high affinity potassium transpor, encoded by TRK1 (YJL129C); evidence: experimental, PMID 3043197
- K+ [out] + chloride [out] => K+ [in] + chloride [in] (RXN3O-9947; location: plasma membrane (sensu Fungi), Golgi cisterna membrane, vacuolar membrane)
   enzyme: K+/Cl- symporter, encoded by VHC1 (YBR235W)
- 5-aminolevulinate [out] + H+ [out] => 5-aminolevulinate [in] + H+ [in] (RXN3O-9945; location: out to in, plasma membrane (sensu Fungi), vacuolar membrane)
   enzyme: 5-aminolevulinate:proton symporter, encoded by UGA4 (YDL210W)
- 4-aminobutanoate [out] + H+ [out] => 4-aminobutanoate [in] + H+ [in] (RXN3O-9944; location: out to in, plasma membrane (sensu Fungi), vacuolar membrane)
   enzyme: 4-aminobutanoate:proton symporter, encoded by UGA4 (YDL210W)
- spermidine [in] => spermidine [out] (RXN3O-9943; location: out to in, plasma membrane (sensu Fungi), Golgi cisterna membrane)
   enzyme: spermidine permease, encoded by TPO5 (YKL174C)
- ferrioxamine B [out] => ferrioxamine B [in] (RXN3O-9937; location: plasma membrane (sensu Fungi))
   enzyme: ferrioxamine B transporter, encoded by SIT1 (YEL065W)
- spermidine [out] + H+ [in] <=> spermidine [in] + H+ [out] (RXN3O-9932; location: plasma membrane (sensu Fungi))
   enzyme: spermidine:proton antiporter, encoded by TPO4 (YOR273C), TPO1 (YLL028W)
- putrescine [out] + H+ [in] <=> putrescine [in] + H+ [out] (RXN3O-9931; location: plasma membrane (sensu Fungi))
   enzyme: putrescine:proton antiporter, encoded by TPO4 (YOR273C), TPO1 (YLL028W)
- a phosphatidylserine [out] => a phosphatidylserine [in] (RXN3O-9928; location: cytosol, mitochondrial outer membrane)
   enzyme: phosphatidylserine transporter, gene not recorded
- thiamine [out] + H+ [out] => thiamine [in] + H+ [in] (RXN3O-9918; location: out to in, plasma membrane (sensu Fungi))
   enzyme: thiamine:proton symporter, encoded by THI72 (YOR192C), THI7 (YLR237W), NRT1 (YOR071C)
- 1-(β-D ribofuranosyl)nicotinamide [out] + H+ [out] => 1-(β-D ribofuranosyl)nicotinamide [in] + H+ [in] (RXN3O-9917; location: out to in, plasma membrane (sensu Fungi))
   enzyme: nicotinamide riboside:proton symporter, encoded by NRT1 (YOR071C)
- K+ [in] + H+ [out] <=> K+ [out] + H+ [in] (RXN3O-9914; location: plasma membrane (sensu Fungi), Golgi cisterna membrane, vacuolar membrane)
   enzyme: potassium:proton antiporter, encoded by VCX1 (YDL128W)
   enzyme: K+/H+ antiporter, encoded by NHX1 (YDR456W), KHA1 (YJL094C)
- putrescine [out] + H+ [out] => putrescine [in] + H+ [in] (RXN3O-9913; location: out to in, plasma membrane (sensu Fungi), vacuolar membrane)
   enzyme: putrescine:proton symporter, encoded by UGA4 (YDL210W)
   enzyme: putrescine:proton symporter, encoded by SAM3 (YPL274W); evidence: computational
- spermidine [out] + Na+ [out] => spermidine [in] + Na+ [in] (RXN3O-9912; location: plasma membrane (sensu Fungi))
   enzyme: spermidine:sodium symport, encoded by DUR3 (YHL016C)
- a pentapeptide [out] + H+ [out] => a pentapeptide [in] + H+ [in] (RXN3O-9896; location: plasma membrane (sensu Fungi), peroxisomal membrane)
   enzyme: pentapeptide:proton symporter, encoded by OPT2 (YPR194C), OPT1 (YJL212C)
- a long-chain fatty acid [out] + coenzyme A [in] + ATP [in] => a long-chain fatty acyl-CoA [in] + diphosphate [in] + AMP [in] (EC 7.5.2; RXN3O-9884; location: out to in, plasma membrane (sensu Fungi))
   enzyme: fatty acid vectorial acylase complex, gene not recorded
   enzyme: long-chain fatty acid transporter/CoA ligase, gene not recorded
- L-glutamate [out] + H+ [out] => L-glutamate [in] + H+ [in] (RXN3O-9879; location: plasma membrane (sensu Fungi), vacuolar membrane, vesicle membrane)
   enzyme: L-glutamate permease, encoded by DIP5 (YPL265W); evidence: computational
- glycine [out] => glycine [in] (RXN3O-9869; location: plasma membrane (sensu Fungi), cytosol to mitochondrial lumen)
   enzyme: mitochondrial glycine carrier protein, encoded by YMC1 (YPR058W), YDL119C
- triacetylfusarinine C [out] => triacetylfusarinine C [in] (RXN3O-9853; location: plasma membrane (sensu Fungi))
   enzyme: triacetylfusarinine C transporter ARN2, encoded by ARN2 (YHL047C)
   enzyme: triacetylfusarinine C transporter, encoded by ARN1 (YHL040C); evidence: computational
- ferrirubin [out] => ferrirubin [in] (RXN3O-9852; location: plasma membrane (sensu Fungi))
   enzyme: ferrirhodin transporter, encoded by ARN1 (YHL040C); evidence: computational
- ferrichrome A [out] => ferrichrome A [in] (RXN3O-9851; location: plasma membrane (sensu Fungi))
   enzyme: ferrichrome A transporter, encoded by ARN1 (YHL040C); evidence: computational
- urea [out] + Na+ [out] => urea [in] + Na+ [in] (RXN3O-9836; location: plasma membrane (sensu Fungi))
   enzyme: urea:sodium symport, encoded by DUR3 (YHL016C)
- spermidine [out] + H+ [out] => spermidine [in] + H+ [in] (RXN3O-9835; location: plasma membrane (sensu Fungi))
   enzyme: spermidine:proton symporter, encoded by SAM3 (YPL274W); evidence: computational
- putrescine [out] + Na+ [out] => putrescine [in] + Na+ [in] (RXN3O-9834; location: plasma membrane (sensu Fungi))
   enzyme: putrescine:sodium symport, encoded by DUR3 (YHL016C)
- oxaloacetate [out] => oxaloacetate [in] (RXN3O-9828; location: cytosol to mitochondrial lumen)
   enzyme: mitochondrial oxaloacetate carrier protein, encoded by OAC1 (YKL120W)
- a dicarboxylate [out] + phosphate [in] => a dicarboxylate [in] + phosphate [out] (RXN3O-9827; location: cytosol to mitochondrial lumen)
   enzyme: dicarboxylate/phosphate antiporter, encoded by DIC1 (YLR348C)
- a pyrimidine ribonucleoside 5'-triphosphate [out] + a pyrimidine ribonucleoside 5'-monophosphate [in] => a pyrimidine ribonucleoside 5'-triphosphate [in] + a pyrimidine ribonucleoside 5'-monophosphate [out] (RXN3O-9826; location: cytosol to mitochondrial lumen)
   enzyme: pyrimidine nucleoside triphosphate/pyrimidine nucleoside monophosphate antiporter, encoded by RIM2 (YBR192W)
- a pyrimidine 2'-deoxyribonucleoside 5'-triphosphate [out] + a 2'-deoxyribonucleoside 5'-monophosphate [in] => a pyrimidine 2'-deoxyribonucleoside 5'-triphosphate [in] + a 2'-deoxyribonucleoside 5'-monophosphate [out] (RXN3O-9825; location: cytosol to mitochondrial lumen)
   enzyme: pyrimidine deoxynucleoside triphosphate/pyrimidine deoxynucleoside monophosphate antiporter, encoded by RIM2 (YBR192W)
- NAD+ [out] + dGMP [in] => NAD+ [in] + dGMP [out] (RXN3O-9824; location: cytosol to mitochondrial lumen)
   enzyme: NAD+/dGMP antiporter, encoded by YIA6 (YIL006W)
   enzyme: NAD+dGMP exchange, encoded by YEA6 (YEL006W)
- NAD+ [out] + dAMP [in] => NAD+ [in] + dAMP [out] (RXN3O-9823; location: cytosol to mitochondrial lumen)
   enzyme: NAD+/dAMP antiporter, encoded by YIA6 (YIL006W)
   enzyme: NAD+dAMP exchange, encoded by YEA6 (YEL006W)
- NAD+ [out] => NAD+ [in] (RXN3O-9822; location: cytosol to mitochondrial lumen)
   enzyme: mitochondrial NAD+ carrier protein, encoded by YIA6 (YIL006W), YEA6 (YEL006W)
- FAD [out] => FAD [in] (RXN3O-9821; location: cytosol to mitochondrial lumen)
   enzyme: mitochondrial flavin adenine dinucleotide carrier protein, encoded by FLX1 (YIL134W)
- L-carnitine [in] + O-acetyl-L-carnitine [out] => L-carnitine [out] + O-acetyl-L-carnitine [in] (RXN3O-9820; location: cytosol to mitochondrial lumen)
   enzyme: L-carnitine/O-acetyl-L-carnitine exchange, encoded by CRC1 (YOR100C)
- L-ornithine [in] => L-ornithine [out] (RXN3O-9819; location: cytosol to mitochondrial lumen)
   enzyme: mitochondrial L-ornithine carrier protein, encoded by ORT1 (YOR130C)
- citrate [in] + 2-oxoglutarate [out] => citrate [out] + 2-oxoglutarate [in] (RXN3O-9818; location: cytosol to mitochondrial lumen)
   enzyme: citrate/2-oxoglutarate exchange, encoded by YHM2 (YMR241W)
- L-glutamate [out] => L-glutamate [in] (RXN3O-9817; location: cytosol to mitochondrial lumen)
   enzyme: mitochondrial glutamate carrier protein, encoded by YMC2 (YBR104W)
   enzyme: mitochondrial glutamate carrier protein, encoded by AGC1 (YPR021C); cofactors: Ca2+
- 2-oxoadipate [in] => 2-oxoadipate [out] (RXN3O-9816; location: cytosol to mitochondrial lumen)
   enzyme: mitochondrial 2-oxoadipate carrier protein, encoded by ODC2 (YOR222W), ODC1 (YPL134C)
- 2-oxoglutarate [in] => 2-oxoglutarate [out] (RXN3O-9815; location: cytosol to mitochondrial lumen)
   enzyme: mitochondrial 2-oxoglutarate carrier protein, encoded by ODC2 (YOR222W), ODC1 (YPL134C)
- L-glutamate [out] + L-aspartate [in] => L-glutamate [in] + L-aspartate [out] (RXN3O-9814; location: cytosol to mitochondrial lumen)
   enzyme: glutamate/aspartate exchange, encoded by AGC1 (YPR021C); cofactors: Ca2+
- citrate [out] => citrate [in] (RXN3O-9813; location: cytosol to mitochondrial lumen)
   enzyme: mitochondrial citrate carrier protein, encoded by CTP1 (YBR291C)
- succinate [out] + fumarate [in] => succinate [in] + fumarate [out] (RXN3O-9812; location: cytosol to mitochondrial lumen)
   enzyme: succinate-fumarate exchange, encoded by SFC1 (YJR095W)
- GTP [out] + GDP [in] => GTP [in] + GDP [out] (RXN3O-9811; location: cytosol to mitochondrial lumen)
   enzyme: GTP/GDP exchange, encoded by GGC1 (YDL198C)
- pyridoxal 5'-phosphate [out] => pyridoxal 5'-phosphate [in] (RXN3O-9809; location: cytosol to mitochondrial lumen)
   enzyme: mitochondrial pyridoxal 5'-phosphate carrier protein, encoded by MTM1 (YGR257C)
- S-adenosyl-L-methionine [out] => S-adenosyl-L-methionine [in] (RXN3O-9807; location: cytosol to mitochondrial lumen, plasma membrane (sensu Fungi))
   enzyme: mitochondrial S-adenosylmethionine carrier protein, encoded by PET8 (YNL003C)
- Fe2+ [out] => Fe2+ [in] (RXN3O-9806; location: plasma membrane (sensu Fungi), cytosol to mitochondrial lumen)
   enzyme: x, encoded by MRS4 (YKR052C)
   enzyme: mitochondrial iron carrier protein, encoded by MRS3 (YJL133W)
- copper-bound copper ligand [out] => copper-bound copper ligand [in] (RXN3O-9805; location: cytosol to mitochondrial lumen)
   enzyme: mitochondrial copper carrier protein, encoded by PIC2 (YER053C)
- phosphate [out] => phosphate [in] (RXN3O-9804; location: plasma membrane (sensu Fungi), cytosol to mitochondrial lumen)
   enzyme: mitochondrial phosphate carrier protein, encoded by PIC2 (YER053C), MIR1 (YJR077C)
- thiamine diphosphate [out] => thiamine diphosphate [in] (RXN3O-9803; location: cytosol to mitochondrial lumen)
   enzyme: mitochondrial thiamine diphosphate carrier protein, encoded by TPC1 (YGR096W)
- 3'-phosphoadenylyl-sulfate [out] => 3'-phosphoadenylyl-sulfate [in] (RXN3O-9802; location: cytosol to mitochondrial lumen)
   enzyme: mitochondrial PAPS carrier protein, encoded by YPR011C
- ferrichrome [out] => ferrichrome [in] (RXN0-2241; location: plasma membrane (sensu Fungi))
   enzyme: ferrichrome transporter, encoded by ARN1 (YHL040C); evidence: computational
- ammonium [out] => ammonium [in] (RXN-9615; location: plasma membrane (sensu Fungi))
   enzyme: ammonia exporter, encoded by ATO2 (YNR002C)
   enzyme: ammonium permease, encoded by MEP3 (YPR138C), MEP2 (YNL142W), MEP1 (YGR121C)
- a phosphatidylinositol [out] => a phosphatidylinositol [in] (TRANS-RXN3O-39; location: plasma membrane (sensu Fungi))
   enzyme: phosphatidylinositol transporter complex, gene not recorded (protein CPX-2148); evidence: computational
- L-isoleucine [out] => L-isoleucine [in] (TRANS-RXN3O-2346; location: plasma membrane (sensu Fungi))
   enzyme: leucine/isoleucine/valine transporter, encoded by BAP2 (YBR068C); evidence: computational
- acetate [out] => acetate [in] (TRANS-RXN3O-227; location: plasma membrane (sensu Fungi))
   enzyme: acetate transporter, encoded by ADY2 (YCR010C); evidence: computational
- sulfate [out] + H+ [out] => sulfate [in] + H+ [in] (TRANS-RXN3O-463; location: plasma membrane (sensu Fungi))
   enzyme: sulfate:proton symporter, encoded by YPR003C, YIL166C, SUL2 (YLR092W)
   enzyme: sulfate:proton symport, encoded by SUL1 (YBR294W); evidence: computational
- an amino acid [out] + H+ [out] => an amino acid [in] + H+ [in] (TRANS-RXN3O-439; location: plasma membrane (sensu Fungi))
   enzyme: amino acid permease, encoded by GAP1 (YKR039W)
- boric acid [in] + H+ [out] => boric acid [out] + H+ [in] (TRANS-RXN3O-346; location: plasma membrane (sensu Fungi))
   enzyme: borate/H+ antiporter, encoded by YMR279C, ATR1 (YML116W); evidence: computational
- phosphate [out] + Na+ [out] <=> phosphate [in] + Na+ [in] (TRANS-RXN66-1159; location: vacuolar membrane, cytosol to mitochondrial lumen, plasma membrane (sensu Fungi))
   enzyme: phosphate:sodium symport, encoded by PHO89 (YBR296C), PHO91 (YNR013C)
   enzyme: phosphate:sodium symporter, encoded by PHO90 (YJL198W)
   enzyme: phosphate:sodium symporter, encoded by PHO87 (YCR037C); evidence: experimental, PMID 8598055
- acetate [out] + H+ [out] => acetate [in] + H+ [in] (TRANS-RXN3O-350; location: plasma membrane (sensu Fungi))
   enzyme: acetate:proton symporter, encoded by JEN1 (YKL217W)
- crystal violet [in] + H+ [out] => crystal violet [out] + H+ [in] (TRANS-RXN3O-274; location: plasma membrane (sensu Fungi), vesicle membrane)
   enzyme: crystal violet:proton antiport, encoded by SGE1 (YPR198W)
   enzyme: crystal violet:proton antiporter, encoded by AQR1 (YNL065W); evidence: computational
- ketoconazole [in] + H+ [out] => ketoconazole [out] + H+ [in] (TRANS-RXN3O-273; location: plasma membrane (sensu Fungi), vesicle membrane)
   enzyme: ketoeconazole:proton antiporter, encoded by AZR1 (YGR224W), QDR1 (YIL120W)
   enzyme: ketoconazole:proton antiporter, encoded by AQR1 (YNL065W); evidence: computational
- quinidine [in] + H+ [out] => quinidine [out] + H+ [in] (TRANS-RXN3O-272; location: plasma membrane (sensu Fungi), vesicle membrane)
   enzyme: quinidine:proton antiporter, encoded by QDR1 (YIL120W)
   enzyme: quinidine:proton antiporter, encoded by AQR1 (YNL065W); evidence: computational
- D-or-L-glutamate [in] + H+ [in] => D-or-L-glutamate [out] + H+ [out] (TRANS-RXN3O-270; location: plasma membrane (sensu Fungi), vacuolar membrane, vesicle membrane)
   enzyme: glutamate transporter, encoded by AVT6 (YER119C); evidence: computational
   enzyme: L-glutamate:proton antiporter, encoded by AQR1 (YNL065W); evidence: computational
- a basic amino acid [out] + H+ [out] => a basic amino acid [in] + H+ [in] (TRANS-RXN3O-169; location: plasma membrane (sensu Fungi), vacuolar membrane)
   enzyme: basic amino acid transporter, encoded by VBA5 (YKR105C)
- arsenate [out] + H+ [out] => H+ [in] + arsenate [in] (TRANS-RXN0-550; location: plasma membrane (sensu Fungi))
   enzyme: arsenate:proton symporter, encoded by PHO84 (YML123C); evidence: experimental, PMID 22628173
